One subsystem of Jerby2010_Liver_Metabolism (BioModels MODEL1009150002), a genome-scale metabolic model of an unnamed organism: 28 reactions and 6 genes.

1. Beta oxidation of long chain fatty acid
   6 Coenzyme A + 6 Flavin adenine dinucleotide oxidized + 6 H2O + 6 Nicotinamide adenine dinucleotide + Tetradecanoyl-CoA (n-C14:0CoA) -> 7 Acetyl-CoA + 6 Flavin adenine dinucleotide reduced + 6 H+ + 6 Nicotinamide adenine dinucleotide - reduced  (mitochondrion)
   Genes: (35.1) or (34.1)

2. Beta oxidation of long chain fatty acid (odd chain)
   6 Coenzyme A + 6 Flavin adenine dinucleotide oxidized + 6 H2O + 6 Nicotinamide adenine dinucleotide + pentadecanoyl Coenzyme A -> 6 Acetyl-CoA + 6 Flavin adenine dinucleotide reduced + 6 H+ + 6 Nicotinamide adenine dinucleotide - reduced + Propanoyl-CoA  (mitochondrion)
   Genes: (35.1) or (34.1)

3. Beta oxidation of long chain fatty acid (odd chain)
   7 Coenzyme A + 7 Flavin adenine dinucleotide oxidized + 7 H2O + heptadecanoyl coa + 7 Nicotinamide adenine dinucleotide -> 7 Acetyl-CoA + 7 Flavin adenine dinucleotide reduced + 7 H+ + 7 Nicotinamide adenine dinucleotide - reduced + Propanoyl-CoA  (mitochondrion)
   Genes: 34.1

4. Beta oxidation of long chain fatty acid
   Coenzyme A + docosa-4,7,10,13,16-pentaenoyl coenzyme A + H2O + Nicotinamide adenine dinucleotide + O2 -> Acetyl-CoA + Hydrogen peroxide + H+ + Nicotinamide adenine dinucleotide - reduced + timnodonyl coenzyme A  (mitochondrion)
   Genes: (35.1) or (34.1)

5. Beta oxidation of fatty acid
   Coenzyme A + H2O + Nicotinamide adenine dinucleotide + timnodonyl coenzyme A -> Acetyl-CoA + H+ + Nicotinamide adenine dinucleotide - reduced + stearidonyl coenzyme A  (mitochondrion)
   Genes: (34.1) or (35.1)

6. Beta oxidation of fatty acid
   5 Coenzyme A + Flavin adenine dinucleotide oxidized + 5 H2O + 5 Nicotinamide adenine dinucleotide + stearidonyl coenzyme A -> 5 Acetyl-CoA + Flavin adenine dinucleotide reduced + 5 H+ + 5 Nicotinamide adenine dinucleotide - reduced + Octanoyl-CoA (n-C8:0CoA)  (mitochondrion)
   Genes: (34.1) or (35.1)

7. Beta oxidation of med/long chain fatty acid
   3 Coenzyme A + 3 Flavin adenine dinucleotide oxidized + 3 H2O + 3 Nicotinamide adenine dinucleotide + Octanoyl-CoA (n-C8:0CoA) -> 4 Acetyl-CoA + 3 Flavin adenine dinucleotide reduced + 3 H+ + 3 Nicotinamide adenine dinucleotide - reduced  (mitochondrion)
   Genes: (35.1) or (34.1)

8. Beta oxidation  fatty acid
   5 Coenzyme A + 4 Flavin adenine dinucleotide oxidized + 5 H2O + 5 Nicotinamide adenine dinucleotide + vaccenyl coenzyme A -> 5 Acetyl-CoA + 4 Flavin adenine dinucleotide reduced + 5 H+ + 5 Nicotinamide adenine dinucleotide - reduced + Octanoyl-CoA (n-C8:0CoA)  (mitochondrion)
   Genes: (35.1) or (34.1)

9. Beta oxidation  fatty acid
   5 Coenzyme A + 4 Flavin adenine dinucleotide oxidized + 5 H2O + 5 Nicotinamide adenine dinucleotide + Octadecenoyl-CoA (n-C18:1CoA) -> 5 Acetyl-CoA + 4 Flavin adenine dinucleotide reduced + 5 H+ + 5 Nicotinamide adenine dinucleotide - reduced + Octanoyl-CoA (n-C8:0CoA)  (mitochondrion)
   Genes: (34.1) or (35.1)

10. Beta oxidation  fatty acid
   4 Coenzyme A + 3 Flavin adenine dinucleotide oxidized + 4 H2O + Hexadecenoyl-CoA (n-C16:1CoA) + 4 Nicotinamide adenine dinucleotide -> 4 Acetyl-CoA + 3 Flavin adenine dinucleotide reduced + 4 H+ + 4 Nicotinamide adenine dinucleotide - reduced + Octanoyl-CoA (n-C8:0CoA)  (mitochondrion)
   Genes: (35.1) or (34.1)

11. Beta oxidation  fatty acid
   Coenzyme A + eicosatetranoyl coenzyme A + Flavin adenine dinucleotide oxidized + H2O + Nicotinamide adenine dinucleotide -> Acetyl-CoA + Flavin adenine dinucleotide reduced + H+ + Nicotinamide adenine dinucleotide - reduced + stearidonyl coenzyme A  (mitochondrion)
   Genes: (35.1) or (34.1)

12. Beta oxidation of fatty acid
   5 Coenzyme A + 3 Flavin adenine dinucleotide oxidized + 5 H2O + linoleic coenzyme A + 5 Nicotinamide adenine dinucleotide -> 5 Acetyl-CoA + 3 Flavin adenine dinucleotide reduced + 5 H+ + 5 Nicotinamide adenine dinucleotide - reduced + Octanoyl-CoA (n-C8:0CoA)  (mitochondrion)
   Genes: (34.1) or (35.1)

13. Beta oxidation  fatty acid
   5 Coenzyme A + 4 Flavin adenine dinucleotide oxidized + 5 H2O + 5 Nicotinamide adenine dinucleotide + trans-Octadec-2-enoyl-CoA -> 5 Acetyl-CoA + 4 Flavin adenine dinucleotide reduced + 5 H+ + 5 Nicotinamide adenine dinucleotide - reduced + Octanoyl-CoA (n-C8:0CoA)  (mitochondrion)
   Genes: (35.1) or (34.1)

14. Beta oxidation of fatty acid
   5 Coenzyme A + 3 Flavin adenine dinucleotide oxidized + 5 H2O + linoelaidyl coenzyme A + 5 Nicotinamide adenine dinucleotide -> 5 Acetyl-CoA + 3 Flavin adenine dinucleotide reduced + 5 H+ + 5 Nicotinamide adenine dinucleotide - reduced + Octanoyl-CoA (n-C8:0CoA)  (mitochondrion)
   Genes: (34.1) or (35.1)

15. Beta oxidation of long chain fatty acid
   arachidyl coenzyme A + Coenzyme A + Flavin adenine dinucleotide oxidized + H2O + Nicotinamide adenine dinucleotide -> Acetyl-CoA + Flavin adenine dinucleotide reduced + H+ + Nicotinamide adenine dinucleotide - reduced + Stearoyl-CoA (n-C18:0CoA)  (mitochondrion)
   Genes: (35.1) or (34.1)

16. Beta oxidation of long chain fatty acid
   Coenzyme A + Flavin adenine dinucleotide oxidized + H2O + Nicotinamide adenine dinucleotide + Stearoyl-CoA (n-C18:0CoA) -> Acetyl-CoA + Flavin adenine dinucleotide reduced + H+ + Nicotinamide adenine dinucleotide - reduced + Palmitoyl-CoA (n-C16:0CoA)  (mitochondrion)
   Genes: (35.1) or (35.1) or (34.1) or (34.1)

17. Beta oxidation of long chain fatty acid
   4 Coenzyme A + 4 Flavin adenine dinucleotide oxidized + 4 H2O + 4 Nicotinamide adenine dinucleotide + Palmitoyl-CoA (n-C16:0CoA) -> 4 Acetyl-CoA + 4 Flavin adenine dinucleotide reduced + 4 H+ + 4 Nicotinamide adenine dinucleotide - reduced + Octanoyl-CoA (n-C8:0CoA)  (mitochondrion)
   Genes: (35.1) or (34.1)

18. Beta oxidation of long chain fatty acid
   7 Coenzyme A + 7 Flavin adenine dinucleotide oxidized + 7 H2O + 7 Nicotinamide adenine dinucleotide + Palmitoyl-CoA (n-C16:0CoA) -> 8 Acetyl-CoA + 7 Flavin adenine dinucleotide reduced + 7 H+ + 7 Nicotinamide adenine dinucleotide - reduced  (mitochondrion)
   Genes: (34.1) or (35.1)

19. Beta oxidation of long chain fatty acid
   cervonyl coenzyme A + Coenzyme A + H2O + Nicotinamide adenine dinucleotide -> Acetyl-CoA + H+ + Nicotinamide adenine dinucleotide - reduced + timnodonyl coenzyme A  (mitochondrion)
   Genes: (35.1) or (34.1)

20. Beta oxidation of fatty acid
   Coenzyme A + dihomo-gamma-linolenyl coenzyme A + Flavin adenine dinucleotide oxidized + H2O + Nicotinamide adenine dinucleotide -> Acetyl-CoA + Flavin adenine dinucleotide reduced + H+ + gamma-linolenoyl-CoA + Nicotinamide adenine dinucleotide - reduced  (mitochondrion)
   Genes: (35.1) or (34.1)

21. Beta oxidation of fatty acid
   5 Coenzyme A + 5 H2O + gamma-linolenoyl-CoA + 5 Nicotinamide adenine dinucleotide + 2 O2 -> 5 Acetyl-CoA + 2 Hydrogen peroxide + 5 H+ + 5 Nicotinamide adenine dinucleotide - reduced + Octanoyl-CoA (n-C8:0CoA)  (mitochondrion)
   Genes: (34.1) or (35.1)

22. Beta oxidation of long chain fatty acid
   adrenyl coenzyme A + Coenzyme A + Flavin adenine dinucleotide oxidized + H2O + Nicotinamide adenine dinucleotide -> Acetyl-CoA + C20:4-CoA + Flavin adenine dinucleotide reduced + H+ + Nicotinamide adenine dinucleotide - reduced  (mitochondrion)
   Genes: (34.1) or (35.1)

23. Beta oxidation of long chain fatty acid
   C20:4-CoA + 9 Coenzyme A + 5 Flavin adenine dinucleotide oxidized + 9 H2O + 9 Nicotinamide adenine dinucleotide -> 10 Acetyl-CoA + 5 Flavin adenine dinucleotide reduced + 9 H+ + 9 Nicotinamide adenine dinucleotide - reduced  (mitochondrion)
   Genes: (34.1) or (34.1) or (35.1) or (35.1)

24. Beta oxidation of fatty acid
   5 Coenzyme A + 2 Flavin adenine dinucleotide oxidized + 5 H2O + alpha-Linolenoyl-CoA + 5 Nicotinamide adenine dinucleotide -> 5 Acetyl-CoA + 2 Flavin adenine dinucleotide reduced + 5 H+ + 5 Nicotinamide adenine dinucleotide - reduced + Octanoyl-CoA (n-C8:0CoA)  (mitochondrion)
   Genes: (34.1) or (35.1)

25. Beta oxidation of long chain fatty acid
   cervonyl coenzyme A + 10 Coenzyme A + 4 Flavin adenine dinucleotide oxidized + 10 H2O + 10 Nicotinamide adenine dinucleotide -> 11 Acetyl-CoA + 4 Flavin adenine dinucleotide reduced + 10 H+ + 10 Nicotinamide adenine dinucleotide - reduced  (mitochondrion)
   Genes: (35.1) or (34.1)

26. Beta oxidation of fatty acid
   2 Coenzyme A + docosa-4,7,10,13,16-pentaenoyl coenzyme A + 2 H2O + 2 Nicotinamide adenine dinucleotide -> 2 Acetyl-CoA + 2 H+ + gamma-linolenoyl-CoA + 2 Nicotinamide adenine dinucleotide - reduced  (mitochondrion)
   Genes: (34.1) or (35.1)

27. Electron transfer flavoprotein-ubiquinone oxidoreductase
   Electron transfer flavoprotein reduced + Ubiquinone-10 -> Electron transfer flavoprotein oxidized + Ubiquinol-10  (mitochondrion)
   Genes: 2110.1

28. electron transfer flavoprotein
   Electron transfer flavoprotein oxidized + Flavin adenine dinucleotide reduced -> Electron transfer flavoprotein reduced + Flavin adenine dinucleotide oxidized  (mitochondrion)
   Genes: (2109.2) and (2108.1) or (2109.1) and (2108.1)

Subsystem: Fatty acid oxidation